OptFlux repository model iLB1027: Amino acid metabolism: Histidine metabolism
Organism: an organism that the file does not name
1 reaction.
The model file names no subsystems; reactions are grouped by the subsystem or pathway that their identifiers have in BiGG, VMH, KEGG or MetaCyc, so a group may be only a fragment of its pathway.

- L-Histidine + 3 H2O -> NH4+ + L-Glutamate + Formamide in the cytoplasm. Histidine degradation to glu_l, no gene assigned.